Pathway figure: Mitochondria-associated membranes (MAMs): a potential therapeutic target for treating Alzheimer’s disease
Paper: Mitochondria-associated membranes (MAMs): a potential therapeutic target for treating Alzheimer’s disease. Weiwei Yu, et al. Clin Sci (Lond). 2021 Jan;135(1):109-126. PMC7796309, F1
Automatic matches of the figure's words to Homo sapiens gene names (unchecked): HBD, BACE1, CA1, C9

Caption: (1) Non-amyloidogenic pathway: Full-length APP is first cleaved by α-secretase to release sAPPα from the cell membrane and retain C83. C83 is subsequently processed by γ-secretase to produce P3 and AICD, which are shifted toward the nucleus to regulate Ca2+-related gene expression. (2) Extracellular amyloidogenic pathway: APP can also be cleaved by BACE1 in amyloidogenic processing to produce sAPPβ and C99. Subsequent cleavage of C99 by γ-secretase produces Aβ42/40. Mutations that occur in PSEN1, PSEN2 and APP genes can increase the rate of proteolysis of APP by BACE1 and transform the cleavage position of Aβ region by γ-secretase, leading to an increased ratio of Aβ42/40. (3) Intracellular amyloidogenic pathway:C99 can translocate to endosomes and be cleaved by γ-secretase to generate intracellular Aβ, which promotes the NFTs formation via activating the intracellular Ca2+(Cai2+) and extracellular Aβ deposition. Both extracellular Aβ deposition and intracellular NFTs lead to neuronal dysfunction and death; APP, amyloid precursor protein; BACE1, β-secretase; Aβ, β-amyloid; AICD, APP intracellular domain; PSEN1, presenilin 1; PSEN2, presenilin 2; NFTs, neurofibrillary tangles; AD, Alzheimer’s disease.
